Organism: Homo sapiens
Source: DisGeNet, disease

Members (2):
- ATOH7, PXDN

Category: ANTERIOR SEGMENT DYSGENESIS 7